Pathway figure: Signaling pathways that may be triggered by cellular oxidation or inflammation during intestinal I/R
Paper: Targeting cell death pathways in intestinal ischemia-reperfusion injury: a comprehensive review. Fei Wang, et al. Cell Death Discov. 2024;10(NA). PMC10912430, F1
Possible Homo sapiens genes, matched automatically to the figure's text: TRAF3, SIRT6, PPARA, BAX, SIRT3, PRDX3, SOD2, NQO1, CAT

Caption: The up/down arrows represent an increase/decrease in the expression of the genes during intestinal I/R injury. Arrows of the same color represent the same signaling pathway. I/R ischemia-reperfusion, miRNA microRNA, TRAF3 TNF receptor-associated factor 3, TAK1 TGF-α-activated kinase 1, IL-1β Interleukin-1beta, IL-6 Interleukin-6, Sirt6 Sirtuin-6, AMPK AMP-activated protein kinase, MnSOD manganese-dependent superoxide dismutase, CAT catalase, circRNA circular RNA, PRKCB protein kinase C beta, p66Shc 66 kDa isoform of the adapter molecule ShcA, IL-1α Interleukin-1alpha, IFN-γ IFN-gamma, SIRT3 sirtuin-3, PRDX3 peroxiredoxins3, PPARα peroxisome proliferators-activated receptor alpha, FOXO3α forkhead box O 3α, PGC-1α peroxisome proliferators-activated receptor γ coactivator 1α, Nrf2 Nuclear factor erythroid 2-related factor 2, SOD2 superoxide dismutase 2, NQO1 NAD(P)H: quinone acceptor oxidoreductase 1, HO-1 heme oxygenase-1
